Pathway figure: Underlying protective mechanism of EOs against oxidative damage induced by chemical overexposure
Paper: Hepatorenal protective effects of essential oils against chemical overexposure induced oxidative damage. Faming Jiang, et al. Front Pharmacol. 2025;16(NA). PMC12040832, F1
Automatic matches of the figure's words to Homo sapiens gene names (unchecked): SMAD2, MTOR, BAX, BCL2, KEAP1, CYP2E1, CAT, PC, MPO

Caption: The underlying protective mechanism of EOs against oxidative damage induced by chemical overexposure. (1) Mitochondrial Protection: EOs suppress the expression of P53 and Bax, and upregulate Bcl-2 expression, thereby preventing mitochondrial dysfunction and reducing cellular damage. (2) Autophagy Modulation: Certain EOs activate autophagy via the p53 signaling pathway, leading to the upregulation of hepatic LC3-Ⅱ, which facilitates the clearance of necrotic cells. Conversely, other EOs inhibit autophagy through the AMPK/mTOR pathway and p62, promoting liver cell survival under stress conditions. (3) Antioxidant gene transcription: EOs enhance the expression of anti-oxidative genes such as HO-1 through activation of the Keap1/Nrf2 or Smad2/NF-κB p65 pathways, thereby leading to increase in SOD, CAT, GPX, GR, GST, GSH, GCL and decrease in MDA, LP, FRAP, ALT, ALP, AST, AOPP, HYP, PC, γ-GT, and MPO. (4) Anti-inflammatory Effects: EOs modulate signaling pathways to suppress the expression of IL-6 and TNF-α, thereby inhibiting inflammation. (5) Alleviating cellular damage: through the combined effects of the above factors, DNA damage, lipid peroxidation, and protein damage are reduced, ultimately alleviating cellular damage. (6) Alleviating tissue damage: All the mechanisms work together to mitigate tissue injury and maintain both its structural integrity and functional capacity. ALP, alkaline phosphatase; ALT, alanine aminotransferase; AOPP, advanced oxidized protein products; AST, aspartate aminotransferase; CAT, catalase; CYP2E1, cytochrome P450 2E1; FRAP, ferric reducing ability of plasma; GCL, glutamate-cysteine ligase; GPX, glutathione peroxidase; GR, glutathione reductase; GST, glutathione S-transferases; GSH, glutathione; HO-1, heme oxygenase-1; HYP, hydroxyproline; IL, interleukin; LC3, light chain 3; LP, lipid peroxidation; MAPK, mitogen-Activated Protein Kinase; MDA, malondialdehyde; MPO, myeloperoxidase; mTOR, mammalian target of rapamycin; NF-κB, nuclear factor kappa-light-chain-enhancer of activated B cells; Nox2, nicotinamide adenine dinucleotide phosphate (NADPH) oxidase 2; NOS, nitric oxide synthase; Nrf2, nuclear factor erythroid 2 (NFE2)-related factor 2; PC, protein carbonyl; ROS, reactive oxygen species; SOD, superoxide dismutase; TNF, tumor necrosis factor; γ-GT, gamma-glutamyl transferase
